Organism: Bacillus subtilis 168
Source: SubtiWiki

Genes in order:
1. ydbS (BSU_04590): unknown
2. ydbT (BSU_04600): unknown

Sigma factor: sigW

Operon: ydbS to ydbT operon
